(2S)-Methylsuccinyl-CoA (cpd19589) in ModelSEED biochemistry

formula C26H37N7O19P3S, charge -5, mass 881.0; SMILES C[C@@H](CC(=O)[O-])C(=O)SCCNC(=O)CCNC(=O)[C@H](O)C(C)(C)COP(=O)([O-])OP(=O)([O-])OC[C@H]1O[C@@H](n2cnc3c(N)ncnc32)[C@H](O)[C@@H]1OP(=O)([O-])[O-]; InChIKey OUFHQHVVFSERRI-VKBDFPRVSA-I

Synonyms: Methylsuccinyl-CoA; Methylsuccinyl-coenzyme A; methylsuccinyl-CoA

KEGG C18324; MetaCyc CPD-9407; ChEBI 84866

Formed in:
- (2R)-Ethylmalonyl-CoA <=> (2S)-Methylsuccinyl-CoA (rxn16151, EC 5.4.99.63)
- Ethylmalonyl-CoA <=> (2S)-Methylsuccinyl-CoA (rxn25268)
Consumed in:
- A + (2S)-Methylsuccinyl-CoA <=> Mesaconyl-CoA + AH2 (rxn16152)
- Acetyl-CoA + (2S)-Methylsuccinyl-CoA <=> CoA + 4-methyl-3-ketoadipyl-CoA (rxn20845, EC 2.3.1.174)
- (2S)-Methylsuccinyl-CoA <=> 2 H+ + Mesaconyl-CoA (rxn25269)
- (2S)-Methylsuccinyl-CoA + ETF-Oxidized <=> Mesaconyl-CoA + ETF-Reduced (rxn42705, EC 1.3.8.12)
- O2 + (2S)-Methylsuccinyl-CoA => H2O2 + Mesaconyl-CoA (rxn43340, EC 1.3.3.M3)
- H+ + (2S)-Methylsuccinyl-CoA + oxidized [electron-transfer flavoprotein] <=> Mesaconyl-CoA + Reduced electron-transferring flavoprotein (rxn52007)